SHC:activated insulin receptor (SHC:activated insulin receptor [plasma membrane])
Signalling relations curated in SPIKE. Organism: Homo sapiens.
Generated from Reactome SHC_activated_insulin_receptor__plasma_membrane_1. Matched to Reactome phospho-SHC: activated insulin receptor [plasma membrane]

Complex with members: SHC1, insulin:insulin receptor